Compound: 22,26-Dihydroxycholesterol
KEGG compound C22447

Properties:
- Formula: C27H46O3
- Exact mass: 418.3447
- Mol weight: 418.65

Reactions:
- 22-Hydroxycholesterol + [Reduced NADPH---hemoprotein reductase] + Oxygen <=> 22,26-Dihydroxycholesterol + [Oxidized NADPH---hemoprotein reductase] + H2O (R12847, EC 1.14.14.-)
- 22,26-Dihydroxycholesterol + 2-Oxoglutarate + Oxygen <=> 16alpha,22,26-Trihydroxycholesterol + Succinate + CO2 (R12848, EC 1.14.11.-)

Pathways:
- Biosynthesis of various alkaloids (map00996)

Classification:
- Lipids > ST  Sterol lipids > ST01 Sterols > ST0101 Cholesterol and derivatives

Cross-references:
- PubChem: 497619806
